MRPL30: pathway-derived functional interactions
Reactome functional interaction network. Organism: Homo sapiens.

- MRPL30 is acted on by [catalysis, same complex, shared input] AURKAIP1, CHCHD1, DAP3, ERAL1, KGD4, MRPS10, MRPS11, MRPS12, MRPS14, MRPS15, MRPS16, MRPS17, MRPS18A, MRPS18B, MRPS18C, MRPS2, MRPS21, MRPS22, MRPS23, MRPS24, MRPS25, MRPS26, MRPS27, MRPS28, MRPS30, MRPS31, MRPS33, MRPS34, MRPS35, MRPS5, MRPS6, MRPS7, MRPS9, PTCD3.
- MRPL30 is acted on by [catalysis, shared input] MTIF2, MTIF3.
- MRPL30 is functionally linked, without direction, to [same complex, shared input] GFM1, GFM2, MRPL58, MRRF, MTRF1L, TUFM.
- MRPL30 is functionally linked, without direction, to [same complex] GADD45GIP1, MRPL1, MRPL10, MRPL11, MRPL12, MRPL13, MRPL14, MRPL15, MRPL16, MRPL17, MRPL18, MRPL19, MRPL2, MRPL20, MRPL21, MRPL22, MRPL23, MRPL24, MRPL27, MRPL28, MRPL3, MRPL32, MRPL33, MRPL34, MRPL35, MRPL36, MRPL37, MRPL38, MRPL39, MRPL4, MRPL40, MRPL41, MRPL42, MRPL43, MRPL44, MRPL45, MRPL46, MRPL47, MRPL48, MRPL49, MRPL50, MRPL51, MRPL52, MRPL53, MRPL54, MRPL55, MRPL57, MRPL9, OXA1L.